Regulator: 2',2'-difluoro-2'-deoxyuridine
Type: chemical
Organism: Homo sapiens
Identifier: CHEBI:83486

Targets:
2',2'-difluoro-2'-deoxyuridine (chemical) down-regulates the activity of TYMS by chemical inhibition. PMID 25562513